Reaction: PMF (MNXM01) [side 1] + L-asparagine (MNXM1107821) [side 1] = PMF (MNXM01) [side 2] + L-asparagine (MNXM1107821) [side 2]
Mass and charge balanced. Transport between compartments.
Compounds:
- PMF (MNXM01; mnx:PMF), H, charge 1, SMILES [H+]
- L-asparagine (MNXM1107821; chebi:58048), C4H8N2O3, charge 0, SMILES NC(=O)C[C@H]([NH3+])C(=O)[O-]

The same reaction in each source database:
- BiGG: L-Asparagine [mitochondrion] + H+ [mitochondrion] = L-Asparagine [cytosol] + H+ [cytosol]
- BiGG: L-Asparagine [cytosol] + H+ [cytosol] = L-Asparagine [extracellular] + H+ [extracellular]
- BiGG: L-Asparagine [cytosol] + H+ [cytosol] = L-Asparagine [periplasm] + H+ [periplasm]
- BiGG: L-Asparagine [cytosol] + H+ [cytosol] = L-Asparagine [vacuole] + H+ [vacuole]
- BiGG: L-Asparagine [mitochondrion] + 2 H+ [mitochondrion] = L-Asparagine [cytosol] + H+ [cytosol]
- BiGG: 2 H+ [peroxisome] + L-Asparagine [peroxisome] = L-Asparagine [cytosol] + H+ [cytosol]
- MetaCyc: H+ [outside] + L-asparagine [outside] <=> H+ [inside] + L-asparagine [inside]
- ModelSEED: H+ [outside] + L-Asparagine [outside] = H+ [inside] + L-Asparagine [inside]
- ModelSEED: H+ [inside] + L-Asparagine [inside] = H+ [outside] + L-Asparagine [outside]
- VMH: h [extracellular] + L-asparagine [extracellular] => h [cytosol] + L-asparagine [cytosol]
- VMH: h [periplasm] + L-asparagine [periplasm] => h [cytosol] + L-asparagine [cytosol]

Names: Asparagine mitochondrial transport via proton transport; L asparagine reversible transport via proton symport; L-asparagine reversible transport via proton symport (periplasm); L asparagine transport out via proton symport vacuolar; Asparagine/H+ symporter, mitochondrial; Asparagine/H+ symporter, glyoxysomal; asparagine:proton symport; TRANS-RXNBWI-115637.ce.maizeexp.ASN_ASN; Asparagine/H+ symporter; General amino acid permease AGP1; L-asparagine reversible transport via proton symport; L-asparagine transport in via proton symport; L-asparagine transport out via proton symport; L-asparaginetransportinviaprotonsymport; TRANS-RXN-262.cp; asparagine transport via proton transport; asparagine mitochondrial transport via proton transport; ASNt2m; L-asparagine transport out via proton symport, vacuolar; ASNt7; R_ASNtx

Source identifiers: BiGG ASNt2m, BiGG ASNt2r, BiGG ASNt2rpp, BiGG ASNt7, BiGG ASNtm_1, BiGG ASNtx, MetaCyc TRANS-RXN-262, ModelSEED rxn05508, ModelSEED rxn08161, ModelSEED rxn09782, ModelSEED rxn13230, ModelSEED rxn34455, VMH ASNt2r, VMH ASNt2rpp
MetaNetX MNXR192404
